# The Nuclear Pore Complex (NPC) Family (TC 1.I.1) (part 1 of 3)

Transporter Classification Database family. Class 1: Channels/Pores; subclass 1.I: Membrane-bounded Channels. Superfamily: Ankyrin Repeat Domain-containing (Ank) Superfamily. 5 transport systems.

1.I.1.1.1  Nuclear Pore Complex (NPC) (Tran and Wente, 2006). The structure of the NPC core (400kD) has been determined at 7.4 Å resolution revealing a curved Y-shaped architecture with the coat nucleoporin interactions forming the central ""triskeleton"". 32 copies of the coat neucloporin complex (CNC) structure dock into the cryoelectron tomographic reconstruction of the assembled human NPC, thus accounting for ~16 MDa of it's mass (Stuwe et al. 2015). Import of integral membrane proteins (mono- and polytopic) into the the inner nuclear membrane occurs by an active, transport factor-dependent process (Laba et al. 2015). Ndc1 and Pom52 are partially redundant NPC components that are essential for proper assembly of the NPC. The absence of Ndc1p and Pom152p results in aberrant pores that have enlarged diameters and lack proteinaceous material, leading to increased diffusion between the cytoplasm and the nucleus (Madrid et al. 2006). Pom152 is a transmembrane protein within the nuclear pore complex (NPC) of fungi that is important for NPC assembly and structure. Pom152 is comprised of a short amino-terminal region that remains on the cytosolic side of the nuclear envelope (NE) and interacts with NPC proteins, a transmembrane domain, and a large, glycosylated carboxy-terminal domain within the NE lumen. Here we show that the N-terminal 200 amino acids of Pom152 that include only the amino-terminal and transmembrane regions are sufficient for localization to the NPC (Brown et al. 2021). Atg39 selectively captures the inner nuclear membrane into lumenal vesicles for delivery to the autophagosome (Chandra et al. 2021). The inner nuclear membrane (INM) changes its protein composition during gametogenesis, sheding light on mechanisms used to shape the INM proteome of spores (Shelton et al. 2021). Several nucleoporins with FG-repeats (phenylalanine-glycine repeats) (barrier nucleoporins) possess potential amyloidogenic properties (Danilov et al. 2023). A multiscale structure of the yeast nuclear pore complex has been described, and its implications have been discussed (Akey et al. 2023). NPCs direct the nucleocytoplasmic transport of macromolecules, and Akey et al. 2023 provided a composite multiscale structure of the yeast NPC, based on improved 3D density maps from cryoEM and AlphaFold2 models. Key features of the inner and outer rings were integrated into a comprehensive model. The authors resolved flexible connectors that tie together the core scaffold, along with equatorial transmembrane complexes and a lumenal ring that anchor this channel within the pore membrane. The organization of the nuclear double outer ring revealed an architecture that may be shared with ancestral NPCs. Additional connections between the core scaffold and the central transporter suggest that under certain conditions, a degree of local organization is present at the periphery of the transport machinery. These connectors may couple conformational changes in the scaffold to the central transporter to modulate transport. Collectively, this analysis provides insights into assembly, transport, and NPC evolution (Akey et al. 2023).
Example: Well-characterized nucleoporins of Saccharomyces cerevisiae CDC31p (161 aa; P06704) GLE1p (538 aa; Q12315) GLE2p (365 aa; P40066) Mex67 r and m RNA export factor (599aas; Q99257) Mlp1 (1875 aas; Q02455) Mlp2 (1679 aas; P40457) Mtr2 r and m RNA export regulator (184aas; P34232) Ndc1p (655 aa; NP_013681; P32500) Nic96p (839 aa; NP_116657; P34077) Nsp1p (823 aa; NP_012494; P14907) Nup1p (1076 aa; NP_014741; P20676) Nup2p (720 aa; AAB67259; P32499) Nup42p (430 aa; P49686) Nup49p (472 aa; NP_011343; Q02199) Nup53p (475 aa; NP_013873; Q03790) Nup57p (541 aa; NP_011634; P48837) Nup59p (528 aa; Q05166) Nup60p (539 aa; P39705) Nup82p (713 aa; NP_012474; P40368) Nup84p (726 aa; P52891) Nup85p (744 aa; P46673) Nup100p (959 aa; NP_012855; Q02629) Nup116p (1113 aa; NP_013762; Q02630) Nup120p (Rat2p) (1037 aa; NP_012866; P35729) Nup133p (Rat3p) (1157 aa; CAA56372; P36161) Nup145p (1317 aa; CAA54057; P49687) Nup157p (1391 aa; NP_011031; P40064) Nup159p (Rat7p) (1460 aa; NP_012151; P40477) Nup170p (1502 aa; NP_009474; P38181) Nup188p (1655 aa; NP_013604; P52593) Nup192p (1683 aa; P47054) Pom34p (299 aa; Q12445) Pom152p (1337 aa; CAA88554; P39685) Rip1p (215 aa; NP_010890; P08067) Seh1p (349 aa; P53011) Snl1p (159 aa; NP_012248; P40548) [Yeast]
Proteins: CDC31 (P06704) - Cell division control protein 31 - Saccharomyces cerevisiae (strain ATCC 204508 / S288c) (Baker's yeast) - Nucleus; GLE1 (Q12315) - mRNA export factor GLE1 - Saccharomyces cerevisiae (strain ATCC 204508 / S288c) (Baker's yeast) - 1 TMS - Nucleus / Peripheral membrane protein / Cytoplasmic side; GLE2 (P40066) - mRNA export factor GLE2 - Saccharomyces cerevisiae (strain ATCC 204508 / S288c) (Baker's yeast) - Nucleus / Peripheral membrane protein / Cytoplasmic side; MEX67 (Q99257) - mRNA export factor MEX67 - Saccharomyces cerevisiae (strain ATCC 204508 / S288c) (Baker's yeast) - Nucleus; MLP1 (Q02455) - Protein MLP1 - Saccharomyces cerevisiae (strain ATCC 204508 / S288c) (Baker's yeast) - Nucleus; MTR2 (P34232) - mRNA transport regulator MTR2 - Saccharomyces cerevisiae (strain ATCC 204508 / S288c) (Baker's yeast) - Nucleus; NDC1 (P32500) - Nucleoporin NDC1 - Saccharomyces cerevisiae (strain ATCC 204508 / S288c) (Baker's yeast) - 5 TMS - Nucleus / Multi-pass membrane protein; NIC96 (P34077) - Nucleoporin NIC96 - Saccharomyces cerevisiae (strain ATCC 204508 / S288c) (Baker's yeast) - Nucleus / Peripheral membrane protein / Cytoplasmic side; NSP1 (P14907) - Nucleoporin NSP1 - Saccharomyces cerevisiae (strain ATCC 204508 / S288c) (Baker's yeast) - 1 TMS - Nucleus / Peripheral membrane protein / Cytoplasmic side; NUP1 (P20676) - Nucleoporin NUP1 - Saccharomyces cerevisiae (strain ATCC 204508 / S288c) (Baker's yeast) - 1 TMS - Nucleus / Peripheral membrane protein / Nucleoplasmic side; NUP2 (P32499) - Nucleoporin NUP2 - Saccharomyces cerevisiae (strain ATCC 204508 / S288c) (Baker's yeast) - Nucleus / Peripheral membrane protein / Nucleoplasmic side; NUP42 (P49686) - Nucleoporin NUP42 - Saccharomyces cerevisiae (strain ATCC 204508 / S288c) (Baker's yeast) - Nucleus / Peripheral membrane protein / Cytoplasmic side; NUP49 (Q02199) - Nucleoporin NUP49/NSP49 - Saccharomyces cerevisiae (strain ATCC 204508 / S288c) (Baker's yeast) - Nucleus / Peripheral membrane protein / Cytoplasmic side; NUP53 (Q03790) - Nucleoporin NUP53 - Saccharomyces cerevisiae (strain ATCC 204508 / S288c) (Baker's yeast) - 1 TMS - Nucleus / Peripheral membrane protein / Cytoplasmic side; NUP57 (P48837) - Nucleoporin NUP57 - Saccharomyces cerevisiae (strain ATCC 204508 / S288c) (Baker's yeast) - Nucleus / Peripheral membrane protein / Cytoplasmic side; ASM4 (Q05166) - Nucleoporin ASM4 - Saccharomyces cerevisiae (strain ATCC 204508 / S288c) (Baker's yeast) - Nucleus / Peripheral membrane protein / Cytoplasmic side; NUP60 (P39705) - Nucleoporin NUP60 - Saccharomyces cerevisiae (strain ATCC 204508 / S288c) (Baker's yeast) - Nucleus / Peripheral membrane protein / Nucleoplasmic side; NUP82 (P40368) - Nucleoporin NUP82 - Saccharomyces cerevisiae (strain ATCC 204508 / S288c) (Baker's yeast) - Nucleus / Peripheral membrane protein / Cytoplasmic side; NUP84 (P52891) - Nucleoporin NUP84 - Saccharomyces cerevisiae (strain ATCC 204508 / S288c) (Baker's yeast) - Nucleus / Peripheral membrane protein / Cytoplasmic side; NUP85 (P46673) - Nucleoporin NUP85 - Saccharomyces cerevisiae (strain ATCC 204508 / S288c) (Baker's yeast) - Nucleus / Peripheral membrane protein / Cytoplasmic side; NUP100 (Q02629) - Nucleoporin NUP100/NSP100 - Saccharomyces cerevisiae (strain ATCC 204508 / S288c) (Baker's yeast) - Nucleus / Peripheral membrane protein / Cytoplasmic side; NUP116 (Q02630) - Nucleoporin NUP116/NSP116 - Saccharomyces cerevisiae (strain ATCC 204508 / S288c) (Baker's yeast) - Nucleus / Peripheral membrane protein / Cytoplasmic side; NUP120 (P35729) - Nucleoporin NUP120 - Saccharomyces cerevisiae (strain ATCC 204508 / S288c) (Baker's yeast) - Nucleus / Peripheral membrane protein / Cytoplasmic side; NUP133 (P36161) - Nucleoporin NUP133 - Saccharomyces cerevisiae (strain ATCC 204508 / S288c) (Baker's yeast) - Nucleus / Peripheral membrane protein / Cytoplasmic side; NUP145 (P49687) - Nucleoporin NUP145 - Saccharomyces cerevisiae (strain ATCC 204508 / S288c) (Baker's yeast) - Nucleus / Peripheral membrane protein / Nucleoplasmic side; NUP157 (P40064) - Nucleoporin NUP157 - Saccharomyces cerevisiae (strain ATCC 204508 / S288c) (Baker's yeast) - Nucleus / Peripheral membrane protein / Cytoplasmic side; NUP159 (P40477) - Nucleoporin NUP159 - Saccharomyces cerevisiae (strain ATCC 204508 / S288c) (Baker's yeast) - 1 TMS - Nucleus / Peripheral membrane protein / Cytoplasmic side; NUP170 (P38181) - Nucleoporin NUP170 - Saccharomyces cerevisiae (strain ATCC 204508 / S288c) (Baker's yeast) - Nucleus / Multi-pass membrane protein; NUP188 (P52593) - Nucleoporin NUP188 - Saccharomyces cerevisiae (strain ATCC 204508 / S288c) (Baker's yeast) - Nucleus / Peripheral membrane protein / Cytoplasmic side; NUP192 (P47054) - Nucleoporin NUP192 - Saccharomyces cerevisiae (strain ATCC 204508 / S288c) (Baker's yeast) - Nucleus / Multi-pass membrane protein; POM34 (Q12445) - Nucleoporin POM34 - Saccharomyces cerevisiae (strain ATCC 204508 / S288c) (Baker's yeast) - 1 TMS - Nucleus / Multi-pass membrane protein; POM152 (P39685) - Nucleoporin POM152 - Saccharomyces cerevisiae (strain ATCC 204508 / S288c) (Baker's yeast) - 3 TMS - Nucleus / Single-pass type II membrane protein; SEH1 (P53011) - Nucleoporin SEH1 - Saccharomyces cerevisiae (strain ATCC 204508 / S288c) (Baker's yeast) - Nucleus / Peripheral membrane protein / Cytoplasmic side; SNL1 (P40548) - HSP70 co-chaperone SNL1 - Saccharomyces cerevisiae (strain ATCC 204508 / S288c) (Baker's yeast) - 1 TMS - Endoplasmic reticulum membrane / Single-pass type II membrane protein; ATG39 (Q06159) - Autophagy-related protein 39 - Saccharomyces cerevisiae (strain ATCC 204508 / S288c) (Baker's yeast) - 1 TMS - Endoplasmic reticulum membrane / Single-pass membrane protein
Structures: 2DOQ, 2GV5, 3FWB, 3FWC, 2QX5, 2RFO, 1O6O, 2BPT, 1UN0, 2C1T, 3IKO, 3JRO, 3EWE, 3F3F, 3F3G, 3F3P, 2AIV, 3F7F, 3H7N, 3HXR, 3KFO, 3BG0, 3BG1, 3KEP, 3KES, 1XIP, 3I5P, 3I5Q, 1OF5, 2JP7, 2KHH, 3PEU, 3PEV, 3RRM, 3RRN, 4MBE, 4C31, 4WWU, 4XMM, 4XMN, 4MHC, 3PBP, 3TKN, 4DS1, 4IFQ, 3W3Y, 5OWU, 5TVZ, 6B4E, 3JRP, 1O6P, 5UAZ, 6EXZ
PMIDs: 3526331, 7876310, 9153759, 9169874, 17322287, 8188750, 8070654, 9813095, 10684247, 11156974, 12486115, 14504268, 11935220, 12791264, 18407956, 8848052, 9046097, 9169867, 10610322, 10523319, 11336711, 14562106, 15208322, 17563356, 9169868, 8970155, 9463388, 10801828, 11689687, 8483450, 8154186, 8196765, 10085285, 10638763, 11862215, 12490156, 12531921, 14718167, 14574415, 8349727, 9169872, 9864355, 10688190, 11352933, 11283351, 15075274, 16436507, 16847258, 7688296, 7670463, 8789262, 8522578, 7828598, 8682854, 8682855, 9017593, 10428845, 10617624, 11121302, 10806080, 12403813, 12496130, 12730220, 3072197, 8641269, 2112428, 9774653, 9461539, 9843582, 9891088, 10889207, 10952996, 11387327, 11739405, 11352936, 12604785, 15039779, 12372823, 2190694, 9200815, 11046143, 11535617, 12543930, 11867631, 12917401, 17330950, 8443417, 9169871, 11425876, 12062099, 11875433, 14514698, 17287358, 14532109, 7634338, 10805742, 1464327, 1385442, 8619317, 9169869, 7813444, 8524308, 9971735, 9864357, 12473689, 14697200, 9046098, 8905931, 9725905, 7862092, 8923743, 7941740, 7731988, 15665377, 7559751, 7559750, 7762302, 10891509, 8565072, 11823431, 8816998, 7668047, 9774696, 11071906, 8091863, 8044840, 8557738, 11104765, 8091862, 8557736, 8557737, 8203164, 7862658, 9049242, 8195299, 9290212, 9305650, 10542288, 7744966, 9169870, 9736720, 7502586, 7813418, 11290711, 8138573, 9988776, 12206772, 9450961, 12105220, 8948103, 9169875, 9214641, 12835756, 7865887, 8154185, 10525531, 17203074, 18160040
Pfam: PF00036, PF07817, PF00400, PF07926, PF09531, PF04097, PF05064, PF10599, PF00638, PF05172, PF04121, PF07575, PF04096, PF11715, PF03177, PF08801, PF12110, PF10487, PF11894, PF08058, PF02179, PF03943, PF10429, PF08911

1.I.1.1.2  Fungal Nuclear Pore Complex (NPC) with 29 components. Stuwe et al. 2015 presented the reconstitution of the ~425-kilodalton inner ring complex (IRC), which forms the central transport channel and diffusion barrier of the NPC, revealing its interaction network and equimolar stoichiometry. The Nsp1•Nup49•Nup57 channel nucleoporin heterotrimer (CNT) attaches to the IRC solely through the adaptor nucleoporin Nic96. The CNT•Nic96 structure reveals that Nic96 functions as an assembly sensor that recognizes the three-dimensional architecture of the CNT, thereby mediating the incorporation of a defined CNT state into the NPC. They proposed that the IRC adopts a relatively rigid scaffold that recruits the CNT to primarily form the diffusion barrier of the NPC, rather than enabling channel dilation (Stuwe et al. 2015).
Example: Nucleoporin NUP192 (Nuclear pore protein NUP192); 1756aa; G0S4T0 Nucleoporin NUP145 (EC 3.4.21.-) (Nuclear pore protein NUP145) [Cleaved into: Nucleoporin NUP145N (N-NUP145); Nucleoporin NUP145C (C-NUP145)]; 1793aa; G0SAK3 Nucleoporin SEH1 (Nuclear pore protein SEH1); 538aa; G0S450 Nucleoporin GLE1 (Nuclear pore protein GLE1) (RNA export factor GLE1); 529aa; G0S7F3 Nucleoporin GLE2 (Nuclear pore protein GLE2); 357aa; G0SEA3 Nucleoporin NDC1 (Nuclear pore protein NDC1); 646aa; G0S235 Nucleoporin NUP82 (Nuclear pore protein NUP82); 882aa; G0S4F3 Nucleoporin POM152 (Nuclear pore protein POM152) (Pore membrane protein POM152); 1270aa; G0SB44 Protein transport protein SEC13; 308aa; G0SA60 Nucleoporin AMO1 (Nuclear pore protein AMO1); 557aa; G0S381 Nucleoporin NSP1 (Nuclear pore protein NSP1) (Nucleoskeletal-like protein); 678aa; G0SBQ3 Nucleoporin NUP152 (Nuclear pore protein NUP152); 1463aa; G0SDP9 Nucleoporin NUP159 (Nuclear pore protein NUP159); 1481aa; G0SBS8 Nucleoporin NUP53 (Nuclear pore protein NUP53); 426aa; G0S156 Nucleoporin NUP49 (Nuclear pore protein NUP49); 470aa; G0S4X2 Nucleoporin NUP57 (Nuclear pore protein NUP57); 326aa; G0S0R2 Nucleoporin NUP56 (Nuclear pore protein NUP56); 524aa; G0S8I1 Protein ELYS; 299aa; G0S2G1 Nucleoporin NIC96 (Nuclear pore protein NIC96); 1112aa; G0S024 Nucleoporin NUP120 (Nuclear pore protein NUP120); 1262aa; G0S0E7 Nucleoporin NUP133 (Nuclear pore protein NUP133); 1364aa; G0S9A7 Nucleoporin NUP170 (Nuclear pore protein NUP170); 1416aa; G0S7B6 Nucleoporin NUP188 (Nuclear pore protein NUP188); 1858aa; G0SFH5 Nucleoporin NUP84 (Nuclear pore protein NUP84); 948aa; G0SER9 Nucleoporin NUP85 (Nuclear pore protein NUP85); 1169aa; G0SDQ4 Nucleoporin NUP37 (Nuclear pore protein NUP37); 751aa; G0S2X1 Nucleoporin POM33 (Nuclear pore protein POM33) (Pore membrane protein of 33 kDa); 287aa; G0S6T0 Nucleoporin POM34 (Nuclear pore protein POM34) (Pore membrane protein of 34 kDa); 326aa; G0S7R3 Protein MLP1 homologue; 2085aa; G0SA56 [NPC of Chaetomium thermophilum]
Substrates: protein polypeptide chain, (ribonucleotide)n+m
Proteins: NUP192 (G0S4T0) - Nucleoporin NUP192 - Thermochaetoides thermophila (strain DSM 1495 / CBS 144.50 / DAOM 24625 / IMI 039719) (Chaetomium thermophilum) - Nucleus; NUP145 (G0SAK3) - Nucleoporin NUP145 - Thermochaetoides thermophila (strain DSM 1495 / CBS 144.50 / DAOM 24625 / IMI 039719) (Chaetomium thermophilum) - 1 TMS - Nucleus; SEH1 (G0S450) - Nucleoporin SEH1 - Thermochaetoides thermophila (strain DSM 1495 / CBS 144.50 / DAOM 24625 / IMI 039719) (Chaetomium thermophilum) - Nucleus; GLE1 (G0S7F3) - mRNA export factor GLE1 - Thermochaetoides thermophila (strain DSM 1495 / CBS 144.50 / DAOM 24625 / IMI 039719) (Chaetomium thermophilum) - 1 TMS - Nucleus; GLE2 (G0SEA3) - mRNA export factor GLE2 - Thermochaetoides thermophila (strain DSM 1495 / CBS 144.50 / DAOM 24625 / IMI 039719) (Chaetomium thermophilum); NDC1 (G0S235) - Nucleoporin NDC1 - Thermochaetoides thermophila (strain DSM 1495 / CBS 144.50 / DAOM 24625 / IMI 039719) (Chaetomium thermophilum) - 4 TMS; NUP82 (G0S4F3) - Nucleoporin NUP82 - Thermochaetoides thermophila (strain DSM 1495 / CBS 144.50 / DAOM 24625 / IMI 039719) (Chaetomium thermophilum) - 1 TMS - Nucleus; POM152 (G0SB44) - Nucleoporin POM152 - Thermochaetoides thermophila (strain DSM 1495 / CBS 144.50 / DAOM 24625 / IMI 039719) (Chaetomium thermophilum) - 3 TMS; SEC13 (G0SA60) - Protein transport protein SEC13 - Thermochaetoides thermophila (strain DSM 1495 / CBS 144.50 / DAOM 24625 / IMI 039719) (Chaetomium thermophilum); AMO1 (G0S381) - Nucleoporin AMO1 - Thermochaetoides thermophila (strain DSM 1495 / CBS 144.50 / DAOM 24625 / IMI 039719) (Chaetomium thermophilum) - Nucleus; NSP1 (G0SBQ3) - Nucleoporin NSP1 - Thermochaetoides thermophila (strain DSM 1495 / CBS 144.50 / DAOM 24625 / IMI 039719) (Chaetomium thermophilum); NUP152 (G0SDP9) - Nucleoporin NUP152 - Thermochaetoides thermophila (strain DSM 1495 / CBS 144.50 / DAOM 24625 / IMI 039719) (Chaetomium thermophilum) - Nucleus; NUP159 (G0SBS8) - Nucleoporin NUP159 - Thermochaetoides thermophila (strain DSM 1495 / CBS 144.50 / DAOM 24625 / IMI 039719) (Chaetomium thermophilum); NUP53 (G0S156) - Nucleoporin NUP53 - Thermochaetoides thermophila (strain DSM 1495 / CBS 144.50 / DAOM 24625 / IMI 039719) (Chaetomium thermophilum) - 2 TMS - Nucleus; NUP49 (G0S4X2) - Nucleoporin NUP49 - Thermochaetoides thermophila (strain DSM 1495 / CBS 144.50 / DAOM 24625 / IMI 039719) (Chaetomium thermophilum); NUP57 (G0S0R2) - Nucleoporin NUP57 - Thermochaetoides thermophila (strain DSM 1495 / CBS 144.50 / DAOM 24625 / IMI 039719) (Chaetomium thermophilum) - 1 TMS - Nucleus; NUP56 (G0S8I1) - Nucleoporin NUP56 - Thermochaetoides thermophila (strain DSM 1495 / CBS 144.50 / DAOM 24625 / IMI 039719) (Chaetomium thermophilum); ELYS (G0S2G1) - Protein ELYS - Thermochaetoides thermophila (strain DSM 1495 / CBS 144.50 / DAOM 24625 / IMI 039719) (Chaetomium thermophilum); NIC96 (G0S024) - Nucleoporin NIC96 - Thermochaetoides thermophila (strain DSM 1495 / CBS 144.50 / DAOM 24625 / IMI 039719) (Chaetomium thermophilum) - 2 TMS - Nucleus; NUP120 (G0S0E7) - Nucleoporin NUP120 - Thermochaetoides thermophila (strain DSM 1495 / CBS 144.50 / DAOM 24625 / IMI 039719) (Chaetomium thermophilum) - Nucleus; NUP133 (G0S9A7) - Nucleoporin NUP133 - Thermochaetoides thermophila (strain DSM 1495 / CBS 144.50 / DAOM 24625 / IMI 039719) (Chaetomium thermophilum); NUP170 (G0S7B6) - Nucleoporin NUP170 - Thermochaetoides thermophila (strain DSM 1495 / CBS 144.50 / DAOM 24625 / IMI 039719) (Chaetomium thermophilum) - 1 TMS - Nucleus; NUP188 (G0SFH5) - Nucleoporin NUP188 - Thermochaetoides thermophila (strain DSM 1495 / CBS 144.50 / DAOM 24625 / IMI 039719) (Chaetomium thermophilum) - 1 TMS; NUP84 (G0SER9) - Nucleoporin NUP84 - Thermochaetoides thermophila (strain DSM 1495 / CBS 144.50 / DAOM 24625 / IMI 039719) (Chaetomium thermophilum) - 1 TMS; NUP85 (G0SDQ4) - Nucleoporin NUP85 - Thermochaetoides thermophila (strain DSM 1495 / CBS 144.50 / DAOM 24625 / IMI 039719) (Chaetomium thermophilum) - 2 TMS; NUP37 (G0S2X1) - Nucleoporin NUP37 - Thermochaetoides thermophila (strain DSM 1495 / CBS 144.50 / DAOM 24625 / IMI 039719) (Chaetomium thermophilum) - 1 TMS - Nucleus; POM33 (G0S6T0) - Nucleoporin POM33 - Thermochaetoides thermophila (strain DSM 1495 / CBS 144.50 / DAOM 24625 / IMI 039719) (Chaetomium thermophilum) - 4 TMS - Nucleus membrane / Multi-pass membrane protein; POM34 (G0S7R3) - Nucleoporin POM34 - Thermochaetoides thermophila (strain DSM 1495 / CBS 144.50 / DAOM 24625 / IMI 039719) (Chaetomium thermophilum) - 2 TMS; MLP1 (G0SA56) - Protein MLP1 homolog - Thermochaetoides thermophila (strain DSM 1495 / CBS 144.50 / DAOM 24625 / IMI 039719) (Chaetomium thermophilum) - Nucleus
Structures: 5CWS, 5CWT, 5CWW, 4KNH, 5CWV, 5CWU, 5HB2, 5HB3, 5HAX, 5HB7, 5HB8, 6B4G, 6B4H, 5HB4, 5HAY, 5HAZ, 5HB0, 5HB1, 5HB5, 5HB6